# hsa-miR-215-5p

Organism: Homo sapiens
Source: miRTarBase
Content: experimentally tested microRNA to target interactions; genes are those of the organism named

Repressed targets with strong evidence (15):
- NID1 (nidogen 1): Luciferase reporter assay, qRT-PCR, Western blot; PMID 25857602
- PTPRT (protein tyrosine phosphatase receptor type T): Luciferase reporter assay, qRT-PCR, Western blot (site AAGGUAAAUAAUGUCAGGUCAAU); PMID 24434140
- MDM2 (MDM2 proto-oncogene): Luciferase reporter assay, qRT-PCR, Immunofluorescence (site CUCCCUGUCUUCUCUUAGGUCAC); PMID 37132262
- CTNNBIP1 (catenin beta interacting protein 1): Luciferase reporter assay (site CUGGUGCUUUAUUUAGGUCAU); Luciferase reporter assay, Microarray, qrt-pcr; PMID 23554908, 33255928
- WNK1 (WNK lysine deficient protein kinase 1): Luciferase reporter assay, Northern blot, qRT-PCR, Western blot (site AACUCUUUCUUAUGAUAGGUCAUUAGUGCUUUAA); PMID 20813867
- KDM1B (lysine demethylase 1B): ChIP-seq, Luciferase reporter assay, Microarray, qRT-PCR; PMID 26766590
- ZEB2 (zinc finger E-box binding homeobox 2): Microarray, qRT-PCR, Western blot; PMID 22033272
- SOX9 (SRY-box transcription factor 9): Luciferase reporter assay, Western blotting, qRT-PCR (site AUUCUAUAUAUUAGGUAGGUCAA); PMID 31538724
- APC (APC regulator of Wnt signaling pathway): Microarray, luciferasereporterassay, westernblotting, qrt-pcr; PMID 32091625
- ALCAM (activated leukocyte cell adhesion molecule): Immunohistochemistry, Luciferase reporter assay, Microarray, qRT-PCR, Western blot; PMID 21119604
- SIGLEC8 (sialic acid binding Ig like lectin 8): Luciferase reporter assay, qRT-PCR, Western blot; PMID 28006787
- ACVR2B (activin A receptor type 2B): Luciferase reporter assay, Western blot (site ACUGCAGGAAUAGUUAGGUCAU, AUGUAAAUGUAGUAGGUCAC); PMID 22431721
- RB1 (RB transcriptional corepressor 1): Immunofluorescence, Luciferase reporter assay, Microarray, qRT-PCR, Western blot (site AUCAGUUAGUUUUUAGGUCAA, AUCAGUUAGUUUUCAAGCCGA); PMID 23981575
- RUNX1 (RUNX family transcription factor 1): Immunohistochemistry, Luciferase reporter assay, qRT-PCR, Western blot (site 5'CAGGAUCUCGCUGUAGGUCAG3', 5'CAGGAUCUCGCUGCAAGCCGG3'); Immunohistochemistry, Luciferase reporter assay, qRT-PCR, Western blot; PMID 26716895, 31498483
- XIAP (X-linked inhibitor of apoptosis): qRT-PCR, Luciferase reporter assay, Immunohistochemistry, Western blot (site TAGGTCAA); PMID 25444916

Weak evidence from HITS-CLIP, PMID 19536157 (2):
LCN10, PHF12

Weak evidence from HITS-CLIP, PMID 23313552 (3):
- IL6R (interleukin 6 receptor)
- BRWD1 (bromodomain and WD repeat domain containing 1)
- KMT2A (lysine methyltransferase 2A)

Weak evidence from HITS-CLIP, PMID 23824327 (9):
- BLOC1S6 (biogenesis of lysosomal organelles complex 1 subunit 6)
- YME1L1 (YME1 like 1 ATPase)
- NOL9 (nucleolar protein 9)
- ORC4 (origin recognition complex subunit 4)
- ZBTB8B (zinc finger and BTB domain containing 8B)
- KCNC3 (potassium voltage-gated channel subfamily C member 3)
- NEK9 (NIMA related kinase 9)
- AS3MT (arsenite methyltransferase)
- CHCHD5 (coiled-coil-helix-coiled-coil-helix domain containing 5)

Weak evidence from HITS-CLIP, PMID 27418678 (2):
- PSMB5 (proteasome 20S subunit beta 5)
- SSTR2 (somatostatin receptor 2)

Weak evidence from Microarray, PMID 19074876 (697):
TMED10 IQCC RFC4 CUL5 PSMD6 KIF23 UBL3 CMTM6 IRAK1 TFCP2L1 POU2F1 ZNF443 CTH KIF24 MEX3B FBXO36 UBE2D2 REXO5 SLC16A6 HJURP COCH IL1R1 STK3 SEPTIN10 CDKN2D
SYNGR1 BUB1B SLC39A1 CPSF6 FAM20B IGF1R SLC1A4 KIF14 CDC50A USP1 USP18 GINM1 GAS2L3 ZNF114 CLSPN ATP5MG CDCA4 GAB2 FAM241A TMEM164 RAP1GAP CCL3L3 LSM14B HAS3 PPP1CB
BRCA2 MKI67 KIF20B PIP4K2B MEIS2 EFNB2 ZNF273 NRG4 TJP2 PRPS2 TOR1AIP1 OSBPL10 FEN1 NAA50 SS18 UNG EME1 TRPV1 CGNL1 ARFGEF1 TRIM68 SIRT1 ZNF701 GNRH1 THOP1
UCK1 FNDC3B RNASE4 HSPA2 WWC3 FOXD1 ADGRG6 ATAD5 CCSAP RAB8B LIPA BLM RIC8B GABPB1 PIM1 C9orf163 FIRRM SMARCA2 ARL2BP BBS7 NCEH1 CORO2B RAB2A HMMR AMMECR1
BIVM RAB6C ALDH9A1 RPS6KB1 CHPT1 TOR3A BCL2L13 DLGAP5 BTC SNX13 OBI1 LIN9 ENC1 DEGS1 SLF2 HYCC2 TRIM23 PRICKLE1 SGO2 CMPK1 RPAP2 MRTFB CAMK4 FUBP1 MYB
SLC71A2 DSN1 METTL9 EML1 NUCKS1 BBOF1 ALDH5A1 HOXA10 CKLF TBL1X LARP1B PAK6 GPSM2 SPTBN1 KCNS3 EFCAB11 TEX30 KLHL8 FOXA1 TMEM200B TOP1 DHCR24 PCSK9 CIB2 CLK1
KLHL23 USP14 PABPC4 PAFAH1B1 ERICH5 OGFRL1 CCDC15 VASH2 EPS8 RNF6 PPARG GPR37 PLAGL2 TMPO DIS3L GPR19 ZFP30 ZNF226 CIT MRPL13 IL6ST COPS7A SLC39A8 RAD1 LRP8
NSD2 SKA1 IL1RAP ITGB1 RACGAP1P1 MCAM CEP55 FERMT1 EXTL2 ZBTB6 ZNF346 ENPP4 ENTREP1 CTCF COBLL1 SEMA4D IMPA1 FBXO5 RAD21 RAD51 SLC35G1 PARN PKP4 KAT2B NUF2
SNRPD1 EAF1 BRCA1 PLOD1 RET NPTXR MAP6D1 NAB1 CD83 DTL RNF26 CNTNAP3 FBXO25 CHM ELOVL5 VXN PHTF1 NEIL3 KHDRBS3 ZNF45 MDM4 TOR1B PRKAR1A MAP1LC3B NEDD1
GATM PHTF2 EPDR1 STIL ROPN1L REEP1 LHFPL6 SLC48A1 ATG10 TBC1D22B IQGAP1 CENPA GALNT12 KNL1 MT1F TOPBP1 WDR47 PRPF38A ZMYND11 PSRC1 PGM3 AHSA2P ALG10 USP54 GPR180
MTERF3 CUZD1 HAUS3 NOD2 RAD54B MED22 NCAPH HYCC1 SMC4 RAB11FIP2 NKX3-1 EEF1A2 ASRGL1 SLC26A2 PHF10 CDC7 SOWAHC TNFSF13B APOLD1 SCMH1 ANAPC15 C1orf198 THBD ERCC6L KIFC1
CKAP2L KCTD12 ZIC5 DNAJC19 NUFIP1 DICER1 PITPNB ANAPC10 SLC68A1 ACTR2 ANLN ZBTB18 MSN DYRK1A ASPM NREP CYP24A1 CFL2 CHSY3 FAM222A BRIP1 GPANK1 PRADC1 CCDC47 ZMAT3
SH3BP4 ZNF200 C18orf54 MMP20 SRD5A1 DDX3X PPP1R26 TRIM59 UBASH3B SH2B3 MCM10 NUCB2 PRIM1 PRNP DHFR2 MDC1 DNAJB5 ACADSB CLK4 CDK14 CSGALNACT2 DEK ZSWIM3 INPP5F ELOVL1
SAYSD1 FAM171B SARAF PGAP4 EPM2A TMTC2 PRIMPOL HNF1B SCRN3 ID1 MAN2A2 WWC2 NOL12 ZFP1 DEPDC1 UBE2V2 MIB1 COQ3 IL15 TRIB3 TMEFF1 ZNF230 BORA RAB1A PRDM4
LMNB1 TRPC1 GCH1 CEMIP2 KIF5B BCL2 C17orf58 POLA2 XK RACGAP1 TMEM106A NAA20 NCBP1 AASDHPPT MTSS1 ZNF248 ENTPD7 KIF18A TMEM200A PTBP2 THEM6 KBTBD11 CHD7 SPRY4 RADX
AP1S2 MOAP1 MTRFR KCTD15 MAPK9 MELTF NSF PCGF5 OPA1 NDE1 PLS3 UBE2D1 SNX10 GEN1 RUFY3 APPL1 LAMTOR5 CLIP4 HASPIN TBC1D31 UGT8 RTKN2 LRRFIP1 NMI OTUB2
MRPL50 IFNLR1 CNEP1R1 DBF4B PPP1CA MANF CENPK SLC25A51 SGCB PARM1 AP3M2 FZD7 CCZ1B CA8 B3GNT5 MAD2L1 SLCO3A1 CCNY KIF15 CCDC121 EIF2AK3 TRAIP UPP1 MCM6 HBEGF
ASPH SAMHD1 NKRF LMAN1 MXI1 FBXW2 TTK ZBTB10 ITGAV CASP7 PTS CCDC150 CENPE FADS1 CCNE1 FAXC FGF2 PIF1 PRKD3 ZNF267 TMTC4 G2E3 PIGX NLK TICRR
TPM4 DCP1A PLAU KCNMB4 B4GALT6 SOAT1 CDKN3 ZNHIT3 SGPP1 TDP1 DBT KLF10 PHF6 RNASEL NOB1 STX7 PASK CDC20 SLC16A14 HSPBAP1 LRRFIP2 SAP30 ELOA WNT3 CHST12
SLC35B4 EMC7 NMU ZDHHC23 HOXA13 CCZ1 SLC16A7 SLF1 GPC4 KIF20A DIMT1 EDRF1 ATAD2 GATAD1 ZDHHC2 E2F8 NT5M LEAP2 RAB3B MNS1 CCNO ZNF611 CEP128 ARHGAP29 LIMS1
ARHGAP11A ZBTB33 TMEM169 FAIM MIPOL1 MTDH AKAP11 NOXO1 ECT2 MCM3 ZBTB14 ATG4A TICAM2 TUBGCP3 NUDT15 ZNF449 IRAK4 LRIG1 INIP CADPS2 TTF2 SCD ACSF3 RMI1 CREBL2
PAWR IL7 CLVS1 SEC24D CENPF WDCP PLEKHF2 TMTC3 PPP1R12A UBE2W SLC46A3 CRLF3 SMC2 PPAT CEP19 TROAP CLN6 ELL2 AKAP7 BARD1 LRRCC1 RECQL LMNB2 CCDC174 ATP6V1G1
ZNF165 ATAD1 AGO2 FZD1 MIS18BP1 RADIL KDM4D ERMP1 MACIR HADH INSIG1 PODXL SLC19A2 GFOD1 FOS ST3GAL6 STAMBPL1 IL17RB TCF7 HOXB9 ABCB10 PIGM PLK4 OSBPL6 RAB23
ATF1 CREBZF RFWD3 ARL4C MTMR12 BMPR2 DDX50 TIFA HINT3 KIF5C NFKBIZ UVRAG DST RHOBTB3 HACD3 PCOLCE2 DLG5 ZNF215 CDKN2A L2HGDH TCHP C1QTNF3 PLCE1 SLC35F3 EGR1
IGDCC4 ERCC3 B3GALNT1 MPZL1 NIPA1 FAAP20 ANKRD6 PMF1 FBXO4 SLC25A40 SPCS3 UACA PDLIM3 ZNF385B DNAJB9 SEC23B SIX4 ANG ZNF652 IRX4 RSRC1 PARP16 LGMN POFUT4 ID2
HES6 RAB27A NCOA3 CLSTN1 DEAF1 AGL PSMC3IP TTPA CCDC14 MCM9 VPS13C MIS12 CHML EMC1 SMARCB1 MSH6 MRPL43 TRIP13 TAF9B HESX1 TCFL5 TDG OSBPL8 PERP TENT4A
USP12 SERAC1 HIBADH STAM ZNF85 SERTAD4 CKAP4 NPHP3 HYLS1 PTPRE ARHGEF40 ARHGAP19 FAM241B SPAG9 ARHGEF26 CILK1 SLC39A9 SLC7A11 IDI1 EAF2 NBN C1D CENPI RDM1 ZNF184
DNAJB4 SFR1 TNFSF12 FBN1 MACF1 RAB40B PPP2R3B ZNF519 RNFT1 CRK BCOR LYRM7 GULP1 SACK1D CD164 ORC1 RIMKLA PRSS23 FZD4 RBP7 LARS1 CDC14A

Weak evidence from PAR-CLIP, PMID 20371350 (3):
- ATG2A (autophagy related 2A)
- ID4 (inhibitor of DNA binding 4)
- SPRED2 (sprouty related EVH1 domain containing 2)

Weak evidence from PAR-CLIP, PMID 21572407 (1):
- SYNM (synemin)

Weak evidence from PAR-CLIP, PMID 22012620 (4):
- FAM110C (family with sequence similarity 110 member C)
- WT1 (WT1 transcription factor)
- DDX6 (DEAD-box helicase 6)
- C6orf132 (chromosome 6 open reading frame 132)

Weak evidence from PAR-CLIP, PMID 22100165 (11):
- PNKD (PNKD metallo-beta-lactamase domain containing)
- CRYBG3 (crystallin beta-gamma domain containing 3)
- CEP85L (centrosomal protein 85L)
- MED21 (mediator complex subunit 21)
- EML6 (EMAP like 6)
- RHCG (Rh family C glycoprotein)
- CAND1 (cullin associated and neddylation dissociated 1)
- ZNRF3 (zinc and ring finger 3)
- DCUN1D5 (defective in cullin neddylation 1 domain containing 5)
- SP8 (Sp8 transcription factor)
- UBE2K (ubiquitin conjugating enzyme E2 K)

Weak evidence from PAR-CLIP, PMID 22291592 (2):
DUSP18, UBA5

Weak evidence from PAR-CLIP, PMID 23446348 (2):
- FAM182B (family with sequence similarity 182 member B)
- CYCS (cytochrome c, somatic)

Weak evidence from PAR-CLIP, PMID 23592263 (2):
- BCL2L11 (BCL2 like 11)
- ZNF776 (zinc finger protein 776)

Weak evidence from PAR-CLIP, PMID 27292025 (4):
- MTMR9 (myotubularin related protein 9)
- TTYH2 (tweety family member 2)
- NUDT3 (nudix hydrolase 3)
- ITGA3 (integrin subunit alpha 3)
